cadm1b (ZFIN:ZDB-GENE-080327-34)
GO-CAM causal activity model. Organism: Danio rerio.

Annotated activities:
- cadm1b acts causally upstream of or within glial cell development [PMID 30924555]
- cadm1b acts causally upstream of or within retina development in camera-type eye [PMID 30924555]